Organism: Homo sapiens

Complexes listed under this subunit:
[this subunit] x2, KLHDC2 x2 [PDB; PDB:6do5]

Subunit: USP1